Pathway figure: Predicted pathways for carbohydrates metabolism of BBMN68
Paper: Starch and starch hydrolysates are favorable carbon sources for Bifidobacteria in the human gut. Songling Liu, et al. BMC Microbiol. 2015;15:54. PMC4349234, F3

Caption: Predicted pathways for carbohydrates metabolism of BBMN68. A. Schematic representation of the metabolic pathway for plant cell wall polysaccharide. B. Schematic representation of the metabolic pathway for starch and starch hydrolysates. F6PPK: fructose-6-phosphate phosphoketolase pathway.
